EC 4.1.2.29: 5-dehydro-2-deoxyphosphogluconate aldolase

Reaction catalysed:
- 6-phospho-5-dehydro-2-deoxy-D-gluconate = 3-oxopropanoate + dihydroxyacetone phosphate
Other names: 5-dehydro-2-deoxy-D-gluconate-6-phosphate malonate-semialdehyde-lyase; phospho-5-dehydro-2-deoxygluconate aldolase; phospho-5-keto-2-deoxygluconate aldolase
Class: Lyases (EC 4.-.-.-) > Carbon-carbon lyases (EC 4.1.-.-) > Aldehyde-lyases (EC 4.1.2.-)
Rhea reactions: 6-phospho-5-dehydro-2-deoxy-D-gluconate = 3-oxopropanoate + dihydroxyacetone phosphate (RHEA:13177)
Cofactors recorded on its proteins: Zn(2+) (5)
Pathways recorded on its proteins:
- Polyol metabolism; myo-inositol degradation into acetyl-CoA; acetyl-CoA from myo-inositol (5)

Swiss-Prot proteins (5 in 5 organisms):
- Bacillus licheniformis (strain ATCC 14580 / DSM 13 / JCM 2505 / CCUG 7422 / NBRC 12200 / NCIMB 9375 / NCTC 10341 / NRRL NRS-1264 / Gibson 46): iolJ (Q65D09)
- Bacillus subtilis (strain 168): iolJ (P42420)
- Bacillus velezensis (strain DSM 23117 / BGSC 10A6 / LMG 26770 / FZB42) (Bacillus amyloliquefaciens subsp. plantarum): iolJ (A7ZAH2)
- Halalkalibacterium halodurans (strain ATCC BAA-125 / DSM 18197 / FERM 7344 / JCM 9153 / C-125) (Bacillus halodurans): iolJ (Q9KAH3)
- Shouchella clausii (strain KSM-K16) (Alkalihalobacillus clausii): iolJ (Q5WKY5)
